Data on one enzyme class from the literature (BRENDA) (part 4 of 5)
Reaction: phosphoenolpyruvate + UDP-N-acetyl-alpha-D-glucosamine = phosphate + UDP-N-acetyl-3-O-(1-carboxyvinyl)-alpha-D-glucosamine

Specific activity:
- activity of K22 mutants compared to wild-type in forward and reverse reaction, coupled assay; Enterobacter cloacae [Samland 1999]
- 0.1-0.12 µmol/min/mg (partially purified enzyme); Enterobacter cloacae [Zemell 1975b]
- 0.2 µmol/min/mg (partially purified enzyme); Staphylococcus epidermidis [Wickus 1973]
- 0.27 µmol/min/mg (purified enzyme); Enterobacter cloacae [Gunetileke 1968]
- 0.9 µmol/min/mg; Enterobacter cloacae [Zemell 1975a]
- 0.91 µmol/min/mg (mutant enzyme C117D, at pH 6.0 and 25°C); Haemophilus influenzae [Han 2011]
- 1.8 µmol/min/mg (purified native enzyme); Enterobacter cloacae [Wanke 1992]
- 1.9 µmol/min/mg (purified enzyme); Enterobacter cloacae [Zemell 1975b]
- 4.7 µmol/min/mg (wild type enzyme, at pH 7.8 and 25°C); Haemophilus influenzae [Han 2011]

Function:
- drug target (catalyzes the first step in the biosynthesis of the bacterial cell wall. This pathway is essential for the growth of bacteria but missing in mammals, that nominates MurA as an attractive antibacterial target); Escherichia coli [Mihalovits 2019]
- drug target (the lack of a counterparts in eukaryotes suggests the enzyme to be a promising drug target); Acinetobacter baumannii [Sonkar 2017]
- malfunction (frame deletion of murAA leads to increased susceptibility of Enterococcus faecalis to the cephalosporins ceftriaxone and ceftazidime); Enterococcus faecalis [Vesic 2012]
- malfunction (gram-negative bacteria have only one copy of the murA gene, its deletion is lethal); Escherichia coli, Pseudomonas aeruginosa [Dube 2010]
- metabolism (the enzyme catalyzes the first committed step of peptidoglycan biosynthesis); Acinetobacter baumannii [Sonkar 2019]
- metabolism (the enzyme catalyzes the first committed step of peptidoglycan biosynthesis. MurA is indispensable for cell integrity); Acinetobacter baumannii [Sonkar 2017]
- metabolism (the enzyme catalyzes the first step in the biosynthesis of the bacterial cell wall); Escherichia coli [Mihalovits 2019]
- metabolism (the enzyme catalyzes the first step of peptidoglycan biosynthesis pathway which is essential in the bacterial cell wall composition); Escherichia coli [Boulhissa 2020]
- physiological function (catalyzes the first committed step in peptidoglycan biosynthesis); Escherichia coli [Jackson 2009]
- physiological function (enzyme catalyzes the first committed step of bacterial cell wall biosynthesis); Escherichia coli, Pseudomonas aeruginosa [Dube 2010]
- physiological function (enzyme catalyzes the first committed step of peptidoglycan biosynthesis); Staphylococcus aureus [Blake 2009]
- physiological function (enzyme catalyzes the first step of bacterial cell wall synthesis); Haemophilus influenzae [Jin 2009]
- physiological function (key enzyme is involved in bacterial cell wall peptidoglycan synthesis and a target for the antimicrobial agent fosfomycin, a structural analog of the MurA substrate phosphoenol pyruvate); Aliivibrio fischeri [Kumar 2009]
- physiological function (murA is an essential gene for growth of Mycobacterium smegmatis); Mycolicibacterium smegmatis [Xu 2014]
- physiological function (one of the key enzymes involved in peptidoglycan biosynthesis); Pseudomonas aeruginosa [Lima 2017]
- physiological function (the enzyme catalyzes the first committed step in the biosynthesis of peptidoglycan, an integral and essential component of the bacterial cell wall); Staphylococcus aureus, Pseudomonas aeruginosa, Streptococcus pneumoniae, Escherichia coli, Enterobacter cloacae, Mycobacterium tuberculosis [Gautam 2011]
- physiological function (the enzyme catalyzes the first step of peptidoglycan biosynthesis pathway which is essential in the bacterial cell wall composition); Escherichia coli [Boulhissa 2020]
- physiological function (the enzyme is necessary but not sufficient for intrinsic cephalosporin resistance of Enterococcus faecalis); Enterococcus faecalis [Vesic 2012]

Localisation:
- cytoplasm; Acinetobacter baumannii, Escherichia coli [Kaur 2013, Hrast 2014]

Variants:
- antisense-based modulation of murA1 gene expression, which encodes UDP-N-acetylglucosamine enolpyruvyl transferase, hypersensitizes cells to the MurA-specific antibiotic fosfomycin despite the normally high resistance of Bacillus anthracis to this drug; Bacillus anthracis [Kedar 2008]
- construction of a murA(Z) deletion mutant strain without catalytic activity, cells grow only when complemented by the enzyme expressed from a plasmid; Escherichia coli [Brown 1995]
- individually inactivation of the 2 isoforms by allelic replacement shows, that the 2 forms can substitute for each other, a double deletion mutant is not viable; Streptococcus pneumoniae [Du 2000]
- C115A (site-directed mutagenesis, overexpression in Escherichia coli, no activity); Escherichia coli [Kim 1996]
- C115D (mutant protein is functional and resistant to fosfomycin and inhibitors 2-[4-(2-hydroxyethyl)piperazin-1-yl]-6,7-dimethoxy-3,4-dihydronaphthalen-1(2H)-one and2-(4-methylpiperazin-1-yl)-3,4-dihydronaphthalen-1(2H)-one); Staphylococcus aureus, Escherichia coli [Dunsmore 2008]
- C115D (site-directed mutagenesis, overexpression in Escherichia coli, gains fosfomycin resistance, forms only the phospholactyl-enzyme intermediate adduct, but no UDP-GlcNAc-phosphoenolpyruvate, higher kcat than the wild-type at pH 7.0, enhanced pH-dependency of the reaction); Escherichia coli [Kim 1996]
- C115D (the mutant enzyme lacks the ability to react with phosphoenolpyruvate covalently); Enterobacter cloacae [Zhu 2012]
- C115E (site-directed mutagenesis, overexpression in Escherichia coli, gains fosfomycin resistance, enhanced pH-dependency of the reaction, low activity); Escherichia coli [Kim 1996]
- C115N (site-directed mutagenesis, overexpression in Escherichia coli, deamination of Asn115 to Asp115); Escherichia coli [Kim 1996]
- C115S; Enterobacter cloacae [Kim 1996, Krekel 1999, Samland 1999, Krekel 2000]
- C115S (mutant enzyme is capable of catalyzing the wild type enzyme reaction but is unable to release the products (single turnover), activity is not affected by fosfomycin); Enterobacter cloacae [Eschenburg 2005b]
- C115S (site-directed mutagenesis, overexpression in Escherichia coli, no activity); Escherichia coli [Kim 1996]
- C117D (the mutant is not inhibited by fosfomycin); Haemophilus influenzae [Han 2013]
- C117D (the mutation shifts ithe optimum pH from 7.8 to 6.0. The mutant is not inhibited by 1 mM fosfomycin); Haemophilus influenzae [Han 2011]
- C120S (catalytically inactive); Enterococcus faecalis [Vesic 2012]
- C251S (site-directed mutagenesis, Cys251 is not involved in the catalysis, unaltered biochemical properties); Enterobacter cloacae [Krekel 2000]
- C354S (site-directed mutagenesis, Cys354 is not involved in the catalysis, unaltered biochemical properties); Enterobacter cloacae [Krekel 2000]
- C381S (site-directed mutagenesis, Cys381 is not involved in the catalysis, unaltered biochemical properties); Enterobacter cloacae [Krekel 2000]
- D120C (the mutant shows resistance against fosfomycin); uncultured bacterium [Cheng 2013]
- D305A (crystallization data); Enterobacter cloacae [Eschenburg 2003]
- D305A (site-directed mutagenesis, weaker binding of UDP-GlcNAc, no activity, fosfomycin is not covalently attached to Cys115); Enterobacter cloacae [Samland 2001b]
- D305C (site-directed mutagenesis, weaker binding of UDP-GlcNAc, no activity); Enterobacter cloacae [Samland 2001b]
- D305E (site-directed mutagenesis, weaker binding of UDP-GlcNAc, 0.1% activity compared to the wild-type); Enterobacter cloacae [Samland 2001b]
- D305H (site-directed mutagenesis, weaker binding of UDP-GlcNAc, no activity, fosfomycin is not covalently attached to Cys115); Enterobacter cloacae [Samland 2001b]
- K22E (0.05% of wild-type activity, no formation of covalent adduct with fosfomycin); Enterobacter cloacae [Thomas 2004]
- K22E (site-directed mutagenesis, exchange of conserved Lys residue located near the active site and involved in substrate binding leading to conformational changes, shows less than 0.5% activity compared to the wild-type, altered UDP-GlcNAc binding, highly reduced formation of covalent adduct between active site Cys115 and phosphoenolpyruvate or inhibitor fosfomycin); Enterobacter cloacae [Samland 1999]
- K22R (0.3% of wild-type activity); Enterobacter cloacae [Thomas 2004]
- K22R (site-directed mutagenesis, exchange of conserved Lys residue located near the active site and involved in substrate binding leading to conformational changes, shows less than 0.5% activity compared to the wild-type, slightly reduced formation of covalent adduct between active site Cys115 and phosphoenolpyruvate or inhibitor fosfomycin); Enterobacter cloacae [Samland 1999]
- K22V (0.03% of wild-type activity, similar to wild-type in binding of fosfomycin, presence of UDP-N-acetylglucosamine required); Enterobacter cloacae [Thomas 2004]
- K22V (site-directed mutagenesis, exchange of conserved Lys residue located near the active site and involved in substrate binding leading to conformational changes, shows less than 0.5% activity compared to the wild-type, reduced formation of covalent adduct between active site Cys115 and phosphoenolpyruvate or inhibitor fosfomycin); Enterobacter cloacae [Samland 1999]
- K22V/R120K (no residual activity, heat capacity changes are markedly redcued); Enterobacter cloacae [Thomas 2004]
- K22V/R120V (no residual activity); Enterobacter cloacae [Thomas 2004]
- N23A (site-directed mutagenesis, reduced activity, 20fold higher apparent dissociation constant for fosfomycin compared to wild-type); Enterobacter cloacae [Samland 2001b]
- N23S (site-directed mutagenesis, reduced activity, 200fold higher apparent dissociation constant for fosfomycin compared to wild-type); Enterobacter cloacae [Samland 2001b]
- R120K (less than 0.05% of wild-type activity, heat capacity changes are markedly redcued); Enterobacter cloacae [Thomas 2004]

Subunits:
- structure; Enterobacter cloacae [Schonbrunn 1998, Krekel 1999, Samland 1999, Samland 2001a]
- two-domain structure with the active site located between them, substrate binding structure; Escherichia coli [Skarzynski 1996]
- x * 44700, SDS-PAGE; Escherichia coli, Enterobacter cloacae [Shigetomi 2013]
- x * 45430, calculated from amino acid sequence; Mycobacterium tuberculosis [Xu 2014]
- x * 45500, calculated from amino acid sequence; Mycolicibacterium smegmatis [Xu 2014]
- x * 45640, calculated from amino acid sequence; Aliivibrio fischeri [Bensen 2012]
- x * 46300, calculated from amino acid sequence; Haemophilus influenzae [Han 2013]
- x * 48000, SDS-PAGE; Fusobacterium nucleatum subsp. nucleatum [Kumar 2017]
- x * 51000, SDS-PAGE; Wolbachia sp. [Shahab 2014]
- monomer (1 * 41000, SDS-PAGE); Enterobacter cloacae [Zemell 1975a]
- monomer (1 * 45000, SDS-PAGE); Acinetobacter baumannii [Sonkar 2017]
- monomer (1 * 46252, calculated from amino acid sequence, including a C-terminal tag); Haemophilus influenzae [Yoon 2005]
- monomer (42100, SDS-PAGE); Enterobacter cloacae [Wanke 1992]
- monomer (it appears to be a monomer in solution, even at high concentrations); Escherichia coli [Jackson 2009]

Molecular weight:
- 34000 Da (gel filtration); Enterobacter cloacae [Zemell 1975a]
- 37000 Da (nondenaturing PAGE); Enterobacter cloacae [Wanke 1992]
- 41000 Da (1 * 41000, SDS-PAGE); Enterobacter cloacae [Zemell 1975a]
- 42100 Da (42100, SDS-PAGE); Enterobacter cloacae [Wanke 1992]
- 44700 Da; Escherichia coli, Enterobacter cloacae [Shigetomi 2013]
- 44700 Da (calculated from the 422 amino acids, confirmed by SDS-PAGE); Aliivibrio fischeri [Kumar 2009]
- 44780 Da (MW deduced from amino acid sequence); Enterobacter cloacae [Wanke 1992]
- 44780 Da (electrospray ionization-mass spectrometry); Enterobacter cloacae [Krekel 1999]
- 44800 Da (MW deduced from amino acid sequence); Escherichia coli [Marquardt 1992]
- 45000 Da (dynamic light scattering); Haemophilus influenzae [Yoon 2005]
- 45000 Da (gel filtration); Acinetobacter baumannii [Sonkar 2017]
- 45430 Da (x * 45500, calculated from amino acid sequence); Mycolicibacterium smegmatis [Xu 2014]
- 45500 Da; Mycobacterium tuberculosis [Xu 2014]
- 45640 Da (x * 45640, calculated from amino acid sequence); Aliivibrio fischeri [Bensen 2012]
- 46252 Da (1 * 46252, calculated from amino acid sequence, including a C-terminal tag); Haemophilus influenzae [Yoon 2005]
- 46300 Da; Haemophilus influenzae [Han 2013]
- 48000 Da (SDS-PAGE); Fusobacterium nucleatum subsp. nucleatum [Kumar 2017]
- 51000 Da (x * 51000, SDS-PAGE); Wolbachia sp. [Shahab 2014]
- 89000 Da (as fusion protein with maltose binding protein, determined by SDS-PAGE); Escherichia coli, Pseudomonas aeruginosa [Dube 2010]

pH optimum:
- determination of pKa value for Cys115: 8.3; Enterobacter cloacae [Krekel 2000]
- 6.7-7.4; Enterobacter cloacae [Gunetileke 1968]
- 7.4; Staphylococcus epidermidis [Wickus 1973]
- 7.4 (assay at); Enterobacter cloacae [Samland 1999]
- 7.5; Wolbachia sp., Mycolicibacterium smegmatis, Acinetobacter baumannii [Shahab 2014, Xu 2014, Sonkar 2017]
- 7.5 (assay at); Streptococcus pneumoniae, Escherichia coli, Pseudomonas aeruginosa [Du 2000, Dube 2010]
- 7.8; Haemophilus influenzae [Han 2011]
- 8; Mycobacterium tuberculosis [Xu 2014]
- 8 (assay at); Escherichia coli [Dai 2002]

pH range:
- 5.5-10 (recombinant enzyme, enzyme activity gradually decreases when the pH is below 5.5 or above 10.0); Haemophilus influenzae [Han 2011]
- 6-9 (enzyme shows activity at wide range of pH); Escherichia coli, Pseudomonas aeruginosa [Dube 2010]
- 6.5-8.4; Staphylococcus epidermidis [Wickus 1973]

Temperature optimum:
- 25 °C (assay at); Enterobacter cloacae, Haemophilus influenzae [Samland 1999, Jin 2009]
- 37 °C; Escherichia coli, Pseudomonas aeruginosa, Wolbachia sp., Mycolicibacterium smegmatis, Mycobacterium tuberculosis, Acinetobacter baumannii [Dube 2010, Shahab 2014, Xu 2014, Sonkar 2017]
- 37 °C (assay at); Enterobacter cloacae, Staphylococcus epidermidis, Escherichia coli [Gunetileke 1968, Wickus 1973, Dai 2002]
- 42 °C; Enterobacter cloacae [Gunetileke 1968]

pI:
- 5 (estimated); Aliivibrio fischeri [Kumar 2009]

Stability:
- EDTA, DTT and dithioerythritol stabilize; Staphylococcus epidermidis [Wickus 1973]
- no effect of 10% DMSO on the activity of enzyme; Escherichia coli, Pseudomonas aeruginosa [Dube 2010]

Storage:
- -15°C, crude enzyme preparation, in presence of 4 mM DTT, loss of 84% activity within 2 weeks; Staphylococcus epidermidis [Wickus 1973]
- -196°C, 4 mM DTT, stable for up to 6 weeks, partially purified enzyme; Staphylococcus epidermidis [Wickus 1973]
- -196°C, slightly increased activity after storage of 2 weeks; Staphylococcus epidermidis [Wickus 1973]
- -20°C, loss of activity after 1 week; Enterobacter cloacae [Zemell 1975a]
- -70°C, 4 mM DTT, 22% loss of activity in 2 weeks, partially purified enzyme; Staphylococcus epidermidis [Wickus 1973]
- 0°C or -20°C, 0.2 mg/ml DTT, 40% loss of activity after 2 weeks; Enterobacter cloacae [Gunetileke 1968]
- 4°C, in 80% ammonium sulfate, loss of activity after 1 week; Enterobacter cloacae [Zemell 1975a]

Organic solvents:
- urea (the urea-induced unfolding of the enzyme is a three-state process, where a metastable intermediate conformation state is populated between 3.0-4.0 M. Above 6.0 M urea, the enzyme gets completely unfolded. The transition from the native structure to the partially unfolded metastable state involves about 30% loss of native contacts but little change in the radius of gyration or core hydration properties. The intermediate-to-unfolded state transition is characterized by a large increase in the radius of gyration. Molecular dynamics trajectories simulated in different unfolding conditions suggest that urea destabilizes the enzyme structure weakening hydrophobic interactions and the hydrogen bond network); Acinetobacter baumannii [Sonkar 2019]

Crystal structure:
- at 19°C, from 10 mM MES, pH 6.4, 10% (w/v) polyethylene glycol 20000, in the presence of 5 mM UDP-N-acetyl-D-glucosamine and 5 mM phosphoenolpyruvate; Enterobacter cloacae [Eschenburg 2005b]
- crystallization of substrate-free enzyme, two-domain structure with an unusual fold, inside out alpha/beta barrel, which is built up from the 6fold repetititon of one folding unit, structure analysis; Enterobacter cloacae [Schoenbrunn 1996]
- crystallization of the enzyme complexed with UDP-N-acetylglucosamine and fosfomycin, two-domain structure with the active site located between them, structure and substrate binding analysis; Escherichia coli [Skarzynski 1996]
- in complex with inhibitor cnicin and substrate UDP-N-acetylglucosamine, at 2.0 A resolution. The enzyme catalyzes the formation of a covalent adduct between cnicin and UDP-N-acetylglucosamine via an anti-Michael 1,3-addition of UDP-N-acetylglucosamine to an alpha,beta-unsaturated carbonyl function in cnicin thus forming a noncovalent suicide inhibitor; Escherichia coli [Steinbach 2008]
- in complex with inhibitor T6361; Enterobacter cloacae [Eschenburg 2005a]
- in complex with substrates, hanging drop vapor diffusion method, using 0.1 M Bis-Tris (pH 5.5), 0.2 M NH4OAc, 25% (w/v) PEG 3350; Enterobacter cloacae [Zhu 2012]
- in complex with UDP-N-acetylglucosamine and fosfomycin, sitting drop vapor diffusion method, using 25% (w/v) PEG 3350, 0.1 M bis-Tris pH 6.5; Aliivibrio fischeri [Bensen 2012]
- in complex with UDP-N-acetylglucosamine and fosfomycin, to 2.3 A resolution. The active-site loop can adopt one of the three major conformations: a fully open conformation, a half-open conformation, and a closed conformation. Fosfomycin can bind without inducing a large change in the half-open conformation of the binary complex with UDP-N-acetylglucosamine; Haemophilus influenzae [Yoon 2008]
- in the apo-form, as well as in a complex with UDP-N-acetylglucosamine and fosfomycin using ammonium sulfate as the precipitant, hanging drop vapour diffusion method; Haemophilus influenzae [Yoon 2005]
- MurA is crystallized in the presence of sodium phosphite and UDP-N-acetylmuramic acid using the hanging drop vapor diffusion method, the MurA cocrystal structure with UDP-N-acetylmuramic acid and phosphite reveals a new staged MurA conformation in which the Arg397 side chain tracked phosphite out of the catalytic site; Escherichia coli [Jackson 2009]
- mutant D305A, in presence of phosphoenolpyruvate and UDP-N-acetyl-D-glucosamine; Enterobacter cloacae [Eschenburg 2003]
- X-ray structure analysis of ligated and unligated MurA; Enterobacter cloacae [Schonbrunn 1998]

Cloning:
- cloning and expression of MurA using pMAL expression system in frame with the fusion maltose binding protein in Escherichia coli BL21; Escherichia coli, Pseudomonas aeruginosa [Dube 2010]
- coding region of Haemophilus influenzae MurA is cloned into the NdeI and XhoI sites of pET21a to generate an expression vector for MurA, the expression vector is transformed into Escherichia coli Rosetta2 (DE3), and the recombinant MurA is expressed; Haemophilus influenzae [Jin 2009]
- DNA and amino acid sequence determination and analysis, chromosome mapping at 69.3 min, overexpression in Escherichia coli strain JLM 16; Escherichia coli [Marquardt 1992]
- DNA and amino acid sequence determination, functional overexpression in Escherichia coli strain JM105; Enterobacter cloacae [Wanke 1992, Krekel 1999]
- expressed in an Enterococcus faecalis mutant lacking IreK (formerly PrkC), a key kinase required for cephalosporin resistance, and in Escherichia coli BL21(DE3) cells; Enterococcus faecalis [Vesic 2012]
- expressed in Escherichia coli; Haemophilus influenzae [Yoon 2005]
- expressed in Escherichia coli BL21 cells; Escherichia coli, Enterobacter cloacae, Mycolicibacterium smegmatis, Mycobacterium tuberculosis [Shigetomi 2013, Xu 2014]
- expressed in Escherichia coli BL21 Star (DE3) cells; Aliivibrio fischeri [Bensen 2012]
- expressed in Escherichia coli BL21(DE3) cells; Enterobacter cloacae [Zhu 2012]
- expressed in Escherichia coli DH5alpha cells; uncultured bacterium [Cheng 2013]
- expressed in Escherichia coli Rosetta(DE3)pLysS cells; Wolbachia sp. [Shahab 2014]
- expressed in Escherichia coli Rosetta2(DE3) cells; Haemophilus influenzae [Han 2013]
- expressed in Escherichia coli STBL2-DE3 cells; Enterobacter cloacae [Eschenburg 2005b]
- expression from plasmid in Escherichia coli deletion mutant, functional complementation; Escherichia coli [Brown 1995]
- expression in Escherichia coli; Haemophilus influenzae [Yoon 2008]
- expression of wild-type and mutants in Escherichia coli; Enterobacter cloacae [Samland 1999, Samland 2001b]
- for the expression of AbMurA, the plasmid is introduced into C41(DE3) cells; Acinetobacter baumannii [Sonkar 2017]
- gene murA, DNA sequence analysis, expression in Escherichia coli under control of the arabinose-inducible, glucose-repressible ara promotor, functional complementation, necessary for viability, of a enzyme-deficient Escherichia coli murA null-mutant, impartment of fosfomycin resistance to the Escherichia coli cell; Chlamydia trachomatis [McCoy 2003]
- genes murA1 and murA2, DNA and amino acid sequence determination, overexpression of both isoforms in Escherichia coli BL21(DE3); Streptococcus pneumoniae [Du 2000]
- overexpression in Escherichia coli; Escherichia coli [Dai 2002]
- overexpression in Escherichia coli with a 6-His tag; Aliivibrio fischeri [Kumar 2009]
- overexpression of wild type MurA; Escherichia coli [Jackson 2009]
- the murA gene is cloned and overexpressed in Escherichia coli with a C-terminal 6-His tag; Staphylococcus aureus [Blake 2009]
- the murZ gene is cloned and overexpressed in Escherichia coli with a C-terminal 6-His tag; Staphylococcus aureus [Blake 2009]

Enzyme: EC 2.5.1.7: UDP-N-acetylglucosamine 1-carboxyvinyltransferase.

References:
[Gunetileke 1968] Gunetileke, K.G.; Anwar, R.A. Biosynthesis of uridine diphospho-N-acetylmuramic acid. II. Purification and properties of pyruvate-uridine diphospho-N-acetylglucosamine transferase and characterization of uridine diphospho-N-acetylenopyruvylglucosamine (1968), J. Biol. Chem., 243, 5770-5778.
[Zemell 1975a] Zemell, R.I.; Anwar, R.A. Pyruvate-uridine diphospho-N-acetylglucosamine transferase. Purification to homogeneity and feedback inhibition (1975), J. Biol. Chem., 250, 3185-3192.
[Zemell 1975b] Zemell, R.I.; Anwar, R.A. Mechanism of pyruvate-uridine diphospho-N-acetylglucosamine transferase. Evidence for an enzyme-enolpyruvate intermediate (1975), J. Biol. Chem., 250, 4959-4964.
[Wickus 1973] Wickus, G.G.; Strominger, J.L. Partial purification and properties of the pyruvate-uridine diphospho-N-acetylglucosamine transferase from Staphylococcus epidermidis (1973), J. Bacteriol., 113, 287-290.
[Wanke 1992] Wanke, C.; Falchetto, R.; Amrhein, N. The UDP-N-acetylglucosamine 1-carboxyvinyl-transferase of Enterobacter cloacae. Molecular cloning, sequencing of the gene and overexpression of the enzyme (1992), FEBS Lett., 301, 271-276.
[Marquardt 1992] Marquardt, J.L.; Siegele, D.A.; Kolter, R.; Walsh, C.T. Cloning and sequencing of Escherichia coli murZ and purification of its product, a UDP-N-acetylglucosamine enolpyruvyl transferase (1992), J. Bacteriol., 174, 5748-5752.
[Brown 1995] Brown, E.D.; Vivas, E.I.; Walsh, C.T.; Kolter, R. MurA (MurZ), the enzyme that catalyzes the first committed step in peptidoglycan biosynthesis, is essential in Escherichia coli (1995), J. Bacteriol., 177, 4194-4197.
[Kim 1996] Kim, D.H.; Lees, W.J.; Kempsell, K.E.; Lane, W.S.; Duncan, K.; Walsh, C.T. Characterization of a Cys115 to Asp substitution in the Escherichia coli cell wall biosynthetic enzyme UDP-GlcNAc enolpyruvyl transferase (MurA) that confers resistance to inactivation by the antibiotic fosfomycin (1996), Biochemistry, 35, 4923-4928.
[Skarzynski 1996] Skarzynski, T.; Mistry, A.; Wonacott, A.; Hutchinson, S.E.; Kelly, V.A.; Duncan, K. Structure of UDP-N-acetylglucosamine enolpyruvyl transferase, and enzyme essential for the synthesis of bacterial peptidoglycan, complexed with substrate UDP-N-acetylglucosamine and the drug fosfomycin (1996), Structure, 4, 1465-1474.
[Schoenbrunn 1996] Schoenbrunn, E.; Sack, S.; Eschenburg, S.; Perrakis, A.; Krekel, F.; Amrhein, N.; Mandelkow, E. Crystal structure of UDP-N-acetylglucosamine enolpyruvyltransferase, the target of the antibiotic fosfomycin (1996), Structure, 4, 1065-1075.
[Schonbrunn 1998] Schonbrunn, E.; Svergun, D.I.; Amrhein, N.; Koch, M.H.J. Studies on the conformational changes in the bacterial cell wall biosynthetic enzyme UDP-N-acetylglucosamine enolpyruvyltransferase (MurA) (1998), Eur. J. Biochem., 253, 406-412.
[Krekel 1999] Krekel, F.; Oecking, C.; Amrhein, N.; Macheroux, P. Substrate and inhibitor-induced conformational changes in the structurally related enzymes UDP-N-acetylglucosamine enolpyruvyl transferase (MurA) and 5-enolpyruvylshikimate 3-phosphate synthase (EPSPS) (1999), Biochemistry, 38, 8864-8878.
[Samland 1999] Samland, A.K.; Amrhein, N.; Macheroux, P. Lysine 22 in UDP-N-acetylglucosamine enolpyruvyl transferase from Enterobacter cloacae is crucial for enzymatic activity and the formation of covalent adducts with the substrate phosphoenolpyruvate and the antibiotic fosfomycin (1999), Biochemistry, 38, 13162-13169.
[Du 2000] Du, W.; Brown, J.R.; Sylvester, D.R.; Huang, J.; Chalker, A.F.; So, C.Y.; Holmes, D.J.; Payne, D.J.; Wallis, N.G. Two active forms of UDP-N-acetylglucosamine enolpyruvyl transferase in gram-positive bacteria (2000), J. Bacteriol., 182, 4146-4152.
[Krekel 2000] Krekel, F.; Samland, A.K.; Macheroux, P.; Amrhein, N.; Evans, J.N.S. Determination of the pKa value of C115 in MurA (UDP-N-acetylglucosamine enolpyruvyltransferase) from Enterobacter cloacae (2000), Biochemistry, 39, 12671-12677.
[Dai 2002] Dai, H.J.; Parker, C.N.; Bao, J.J. Characterization and inhibition study of MurA enzyme by capillary electrophoresis (2002), J. Chromatogr. B, 766, 123-132.
[Samland 2001a] Samland, A.K.; Jelesarov, I.; Kuhn, R.; Amrhein, N.; Macheroux, P. Thermodynamic characterization of ligand-induced conformational changes in UDP-N-acetylglucosamine enolpyruvyl transferase (2001), Biochemistry, 40, 9950-9956.
[Samland 2001b] Samland, A.K.; Etezady-Esfarjani, T.; Amrhein, N.; Macheroux, P. Asparagine 23 and aspartate 305 are essential residues in the active site of UDP-N-acetylglucosamine enolpyruvyl transferase from Enterobacter cloacae (2001), Biochemistry, 40, 1550-1559.
[McCoy 2003] McCoy, A.J.; Sandlin, R.C.; Maurelli, A.T. In vitro and in vivo functional activity of Chlamydia MurA, a UDP-N-acetylglucosamine enolpyruvyl transferase involved in peptidoglycan synthesis and fosfomycin resistance (2003), J. Bacteriol., 185, 1218-1228.
[Thomas 2004] Thomas, A.M.; Ginj, C.; Jelesarov, I.; Amrhein, N.; Macheroux, P. Role of K22 and R120 in the covalent binding of the antibiotic fosfomycin and the substrate-induced conformational change in UDP-N-acetylglucosamine enolpyruvyl transferase (2004), Eur. J. Biochem., 271, 2682-2690.
[Eschenburg 2003] Eschenburg, S.; Kabsch, W.; Healy, M.L.; Schonbrunn, E. A new view of the mechanisms of UDP-N-acetylglucosamine enolpyruvyl transferase (MurA) and 5-enolpyruvylshikimate-3-phosphate synthase (AroA) derived from X-ray structures of their tetrahedral reaction intermediate states (2003), J. Biol. Chem., 278, 49215-49222.
[Eschenburg 2005a] Eschenburg, S.; Priestman, M.A.; Abdul-Latif, F.A.; Delachaume, C.; Fassy, F.; Schonbrunn, E. A novel inhibitor that suspends the induced fit mechanism of UDP-N-acetylglucosamine enolpyruvyl transferase (MurA) (2005), J. Biol. Chem., 280, 14070-14075.
[Eschenburg 2005b] Eschenburg, S.; Priestman, M.; Schoenbrunn, E. Evidence that the fosfomycin target Cys115 in UDP-N-acetylglucosamine enolpyruvyl transferase (MurA) is essential for product release (2005), J. Biol. Chem., 280, 3757-3763.
[Yoon 2005] Yoon, H.J.; Ku, M.J.; Ahn, H.J.; Lee, B.I.; Mikami, B.; Suh, S.W. Crystallization and preliminary X-ray crystallographic analysis of UDP-N-acetylglucosamine enolpyruvyl transferase from Haemophilus influenzae in complex with UDP-N-acetylglucosamine and fosfomycin (2005), Mol. Cell, 19, 398-401.
[Kedar 2008] Kedar, G.C.; Brown-Driver, V.; Reyes, D.R.; Hilgers, M.T.; Stidham, M.A.; Shaw, K.J.; Finn, J.; Haselbeck, R.J. Comparison of the essential cellular functions of the two murA genes of Bacillus anthracis (2008), Antimicrob. Agents Chemother., 52, 2009-2013.
[Dunsmore 2008] Dunsmore, C.J.; Miller, K.; Blake, K.L.; Patching, S.G.; Henderson, P.J.; Garnett, J.A.; Stubbings, W.J.; Phillips, S.E.; Palestrant, D.J.; Angeles, J.D.; Leeds, J.A.; Chopra, I.; Fishwick, C.W. 2-Aminotetralones: novel inhibitors of MurA and MurZ (2008), Bioorg. Med. Chem. Lett., 18, 1730-1734.
[Steinbach 2008] Steinbach, A.; Scheidig, A.J.; Klein, C.D. The unusual binding mode of cnicin to the antibacterial target enzyme MurA revealed by X-ray crystallography (2008), J. Med. Chem., 51, 5143-5147.
[Yoon 2008] Yoon, H.; Lee, S.J.; Mikami, B.; Park, H.; Yoo, J.; Suh, S.W. Crystal structure of UDP-N-acetylglucosamine enolpyruvyl transferase from Haemophilus influenzae in complex with UDP-N-acetylglucosamine and fosfomycin (2008), Proteins Struct. Funct. Bioinform., 71, 1032-1037.
[Kumar 2009] Kumar, S.; Parvathi, A.; Hernandez, R.L.; Cadle, K.M.; Varela, M.F. Identification of a novel UDP-N-acetylglucosamine enolpyruvyl transferase (MurA) from Vibrio fischeri that confers high fosfomycin resistance in Escherichia coli (2009), Arch. Microbiol., 191, 425-429.
[Jackson 2009] Jackson, S.G.; Zhang, F.; Chindemi, P.; Junop, M.S.; Berti, P.J. Evidence of kinetic control of ligand binding and staged product release in MurA (enolpyruvyl UDP-GlcNAc synthase)-catalyzed reactions (2009), Biochemistry, 48, 11715-11723.
[Jin 2009] Jin, B.S.; Han, S.G.; Lee, W.K.; Ryoo, S.W.; Lee, S.J.; Suh, S.W.; Yu, Y.G. Inhibitory mechanism of novel inhibitors of UDP-N-acetylglucosamine enolpyruvyl transferase from Haemophilus influenzae (2009), J. Microbiol. Biotechnol., 19, 1582-1589.
[Blake 2009] Blake, K.L.; ONeill, A.J.; Mengin-Lecreulx, D.; Henderson, P.J.; Bostock, J.M.; Dunsmore, C.J.; Simmons, K.J.; Fishwick, C.W.; Leeds, J.A.; Chopra, I. The nature of Staphylococcus aureus MurA and MurZ and approaches for detection of peptidoglycan biosynthesis inhibitors (2009), Mol. Microbiol., 72, 335-343.
[Dube 2010] Dube, S.; Nanda, K.; Rani, R.; Kaur, N.; Nagpal, J.; Upadhyay, D.; Cliffe, I.; Saini, K.; Purnapatre, K. UDP-N-acetylglucosamine enolpyruvyl transferase from Pseudomonas aeruginosa (2010), World J. Microbiol. Biotechnol., 26, 1623-1629.
[Bensen 2012] Bensen, D.C.; Rodriguez, S.; Nix, J.; Cunningham, M.L.; Tari, L.W. Structure of MurA (UDP-N-acetylglucosamine enolpyruvyl transferase) from Vibrio fischeri in complex with substrate UDP-N-acetylglucosamine and the drug fosfomycin (2012), Acta Crystallogr. Sect. F, 68, 382-385.
[Vesic 2012] Vesic, D.; Kristich, C.J. MurAA is required for intrinsic cephalosporin resistance of Enterococcus faecalis (2012), Antimicrob. Agents Chemother., 56, 2443-2451.
[Gautam 2011] Gautam, A.; Rishi, P.; Tewari, R. UDP-N-acetylglucosamine enolpyruvyl transferase as a potential target for antibacterial chemotherapy: recent developments (2011), Appl. Microbiol. Biotechnol., 92, 211-225.
[Cheng 2013] Cheng, G.; Hu, Y.; Lu, N.; Li, J.; Wang, Z.; Chen, Q.; Zhu, B. Identification of a novel fosfomycin-resistant UDP-N-acetylglucosamine enolpyruvyl transferase (MurA) from a soil metagenome (2013), Biotechnol. Lett., 35, 273-278.
[Han 2011] Han, S.; Jin, B.; Lee, W.; Yu, Y. Kinetic properties of wild-type and C117D mutant UDP-N-acetylglucosamine enolpyruvyl transferase (MurA) from Haemophilus influenzae (2011), Bull. Korean Chem. Soc., 32, 2549-2552.
[Zhu 2012] Zhu, J.Y.; Yang, Y.; Han, H.; Betzi, S.; Olesen, S.H.; Marsilio, F.; Schoenbrunn, E. Functional consequence of covalent reaction of phosphoenolpyruvate with UDP-N-acetylglucosamine 1-carboxyvinyltransferase (MurA) (2012), J. Biol. Chem., 287, 12657-12667.
[Kaur 2013] Kaur, N.; Khokhar, M.; Jain, V.; Bharatam, P.V.; Sandhir, R.; Tewari, R. Identification of druggable targets for Acinetobacter baumannii via subtractive genomics and plausible inhibitors for MurA and MurB (2013), Appl. Biochem. Biotechnol., 171, 417-436.
[Hrast 2014] Hrast, M.; Sosic, I.; Sink, R.; Gobec, S. Inhibitors of the peptidoglycan biosynthesis enzymes MurA-F (2014), Bioorg. Chem., 55, 2-15.
[Shigetomi 2013] Shigetomi, K.; Olesen, S.H.; Yang, Y.; Mitsuhashi, S.; Schoenbrunn, E.; Ubukata, M. MurA as a primary target of tulipalin B and 6-tuliposide B (2013), Biosci. Biotechnol. Biochem., 77, 2517-2519.
[Han 2013] Han, S.G.; Lee, W.K.; Jin, B.S.; Lee, K.I.; Lee, H.H.; Yu, Y.G. Identification of novel irreversible inhibitors of UDP-N-acetylglucosamine enolpyruvyl transferase (MurA) from Haemophilus influenzae (2013), J. Microbiol. Biotechnol., 23, 329-334.
[Shahab 2014] Shahab, M.; Verma, M.; Pathak, M.; Mitra, K.; Misra-Bhattacharya, S. Cloning, expression and characterization of UDP-N-acetylglucosamine enolpyruvyl transferase (MurA) from Wolbachia endosymbiont of human lymphatic filarial parasite Brugia malayi (2014), PLoS ONE, 9, e99884.
[Xu 2014] Xu, L.; Wu, D.; Liu, L.; Zheng, Q.; Song, Y.; Ye, L.; Sha, S.; Kang, J.; Xin, Y.; Ma, Y. Characterization of mycobacterial UDP-N-acetylglucosamine enolpyruvyle transferase (MurA) (2014), Res. Microbiol., 165, 91-101.
[Lima 2017] Lima, A.H.; Dos Santos, A.M.; Alves, C.N.; Lameira, J. Computed insight into a peptide inhibitor preventing the induced fit mechanism of MurA enzyme from Pseudomonas aeruginosa (2017), Chem. Biol. Drug Des., 89, 599-607 .
[Boulhissa 2020] Boulhissa, I.; Chikhi, A.; Bensegueni, A.; Ghattas, M.A.; Mokrani, E.H.; Alrawashdeh, S.; Eddin Obaid, D.E. Investigation for new inhibitors of UDP-N-acetylglucosamine enolpyruvyl transferase (MurA) by virtual screening with antibacterial sssessment (2020), Curr. Comput. Aided Drug Des., 17, 214-224.
[Sonkar 2019] Sonkar, A.; Shukla, H.; Shukla, R.; Kalita, J.; Tripathi, T. Unfolding of Acinetobacter baumannii MurA proceeds through a metastable intermediate A combined spectroscopic and computational investigation (2019), Int. J. Biol. Macromol., 126, 941-951 .
[Sonkar 2017] Sonkar, A.; Shukla, H.; Shukla, R.; Kalita, J.; Pandey, T.; Tripathi, T. UDP-N-Acetylglucosamine enolpyruvyl transferase (MurA) of Acinetobacter baumannii (AbMurA) Structural and functional properties (2017), Int. J. Biol. Macromol., 97, 106-114 .
[Mihalovits 2019] Mihalovits, L.M.; Ferenczy, G.G.; Keseru, G.M. Catalytic mechanism and covalent inhibition of UDP-N-acetylglucosamine enolpyruvyl transferase (MurA) Implications to the design of novel antibacterials (2019), J. Chem. Inf. Model., 59, 5161-5173 .
[Kumar 2017] Kumar, A.; Saranathan, R.; Prashanth, K.; Tiwary, B.K.; Krishna, R. Inhibition of the MurA enzyme in Fusobacterium nucleatum by potential inhibitors identified through computational and in vitro approaches (2017), Mol. Biosyst., 13, 939-954 .